A compound

Properties
- Formula: C7H10NO6R

Reactions
- N-Acyl-D-mannosamine + NAD+ <=> this compound + NADH + H+ (R02651, EC 1.1.1.233)

Name of this compound: N-Acyl-D-mannosaminolactone
KEGG compound C03792

Comment
- Generic compound in reaction hierarchy

Cross-references
- PubChem: 6541
